Summary of molecular mechanisms involved in pulmonary remodeling
Molecular Mechanisms of Pulmonary Arterial Remodeling. Patrick Crosswhite, et al. Mol Med. 2014;20(1):191-201. PMC4002851, F1

Summary of molecular mechanisms involved in pulmonary remodeling. In pulmonary artery smooth muscle cells, inhibition of the potassium channels leads to cell depolarization and calcium entry, stimulating excess calcium release from the sarcoplasmic reticulum leading to calcium-calmodulin–regulated cell proliferation. When growth factors (PDGF, VEGF, TGF-β) and mitogens (ET-1) bind to their receptors, various signaling pathways are activated which increase cytosolic calcium levels and activate the MAPK signaling pathway–stimulating transcription factors (c-fos, c-jun, c-myc, and so on) and increase cell proliferation. Prostacyclin’s antagonistic effects act by increasing cAMP concentration, which simultaneously inhibits MAPK signaling and activates the PKA/MLCK growth-suppressive pathway. The vasodilator nitric oxide diffuses into the cell and stimulates cGMP production via guanylyl cyclase that results in MLCK dephosphorylation that inhibits cell growth and relaxes the SMC, leading to vasodilation. Finally, depolarization of the mitochondrial membrane by the mitoKATP channels (see mitoKATP above) delays apoptosis by inhibiting cytochrome c release and generates hydrogen peroxide (H2O2), stimulating transcription factors that drive cell proliferation. Cyto-C, cytochrome c; CaM: calcium-calmodulin complex; S.R, sarcoplasmic reticulum; RyR, ryanodine receptor; PKA, protein kinase A; AC, adenylyl cyclase; GC, guanylyl cyclase; N.O., nitric oxide. Lightning bolt indicates hyperpolarization.
